Organism: Arabidopsis thaliana (Mouse-ear cress)

Sub-pathway: ethylene from S-adenosyl-L-methionine
Step 1 of 2: 1-aminocyclopropane-1-carboxylate synthase 11, gene ACS11 (At4g08040), UniProt Q9S9U6, EC 4.4.1.14
  S-adenosyl-L-methionine = 1-aminocyclopropane-1-carboxylate + S-methyl-5'-thioadenosine + H(+) [RHEA:21744] PMID:12968022
  Cofactors: pyridoxal 5'-phosphate
Step 1 of 2: 1-aminocyclopropane-1-carboxylate synthase 2, gene ACS2 (At1g01480), UniProt Q06402, EC 4.4.1.14
  S-adenosyl-L-methionine = 1-aminocyclopropane-1-carboxylate + S-methyl-5'-thioadenosine + H(+) [RHEA:21744] PMID:12968022
  Cofactors: pyridoxal 5'-phosphate
  Function: 1-aminocyclopropane-1-carboxylate synthase (ACS) enzymes catalyze the conversion of S-adenosyl-L-methionine (SAM) into 1-aminocyclopropane-1-carboxylate (ACC), a direct precursor of ethylene.
Step 1 of 2: 1-aminocyclopropane-1-carboxylate synthase 4, gene ACS4 (At2g22810), UniProt Q43309, EC 4.4.1.14
  S-adenosyl-L-methionine = 1-aminocyclopropane-1-carboxylate + S-methyl-5'-thioadenosine + H(+) [RHEA:21744] PMID:12968022
  Cofactors: pyridoxal 5'-phosphate
  Function: 1-aminocyclopropane-1-carboxylate synthase (ACS) enzymes catalyze the conversion of S-adenosyl-L-methionine (SAM) into 1-aminocyclopropane-1-carboxylate (ACC), a direct precursor of ethylene.
Step 1 of 2: 1-aminocyclopropane-1-carboxylate synthase 5, gene ACS5 (At5g65800), UniProt Q37001, EC 4.4.1.14
  S-adenosyl-L-methionine = 1-aminocyclopropane-1-carboxylate + S-methyl-5'-thioadenosine + H(+) [RHEA:21744] PMID:12968022
  Cofactors: pyridoxal 5'-phosphate
  Function: 1-aminocyclopropane-1-carboxylate synthase (ACS) enzymes catalyze the conversion of S-adenosyl-L-methionine (SAM) into 1-aminocyclopropane-1-carboxylate (ACC), a direct precursor of ethylene.
Step 1 of 2: 1-aminocyclopropane-1-carboxylate synthase 6, gene ACS6 (At4g11280), UniProt Q9SAR0, EC 4.4.1.14
  S-adenosyl-L-methionine = 1-aminocyclopropane-1-carboxylate + S-methyl-5'-thioadenosine + H(+) [RHEA:21744] PMID:12968022
  Cofactors: pyridoxal 5'-phosphate
  Function: 1-aminocyclopropane-1-carboxylate synthase (ACS) enzymes catalyze the conversion of S-adenosyl-L-methionine (SAM) into 1-aminocyclopropane-1-carboxylate (ACC), a direct precursor of ethylene. Involved in bacterial flagellin-induced ethylene production.
Step 1 of 2: 1-aminocyclopropane-1-carboxylate synthase 7, gene ACS7 (At4g26200), UniProt Q9STR4, EC 4.4.1.14
  S-adenosyl-L-methionine = 1-aminocyclopropane-1-carboxylate + S-methyl-5'-thioadenosine + H(+) [RHEA:21744] PMID:12968022
  Cofactors: pyridoxal 5'-phosphate
Step 1 of 2: 1-aminocyclopropane-1-carboxylate synthase 8, gene ACS8 (At4g37770), UniProt Q9T065, EC 4.4.1.14
  S-adenosyl-L-methionine = 1-aminocyclopropane-1-carboxylate + S-methyl-5'-thioadenosine + H(+) [RHEA:21744] PMID:12968022
  Cofactors: pyridoxal 5'-phosphate
Step 1 of 2: 1-aminocyclopropane-1-carboxylate synthase 9, gene ACS9 (At3g49700), UniProt Q9M2Y8, EC 4.4.1.14
  S-adenosyl-L-methionine = 1-aminocyclopropane-1-carboxylate + S-methyl-5'-thioadenosine + H(+) [RHEA:21744] PMID:12968022
  Cofactors: pyridoxal 5'-phosphate
  Function: 1-aminocyclopropane-1-carboxylate synthase (ACS) enzymes catalyze the conversion of S-adenosyl-L-methionine (SAM) into 1-aminocyclopropane-1-carboxylate (ACC), a direct precursor of ethylene.
Step 2 of 2: 1-aminocyclopropane-1-carboxylate oxidase 1, gene ACO1 (At2g19590), UniProt Q9ZUN4, EC 1.14.17.4
  1-aminocyclopropane-1-carboxylate + L-ascorbate + O2 = ethene + L-dehydroascorbate + hydrogen cyanide + CO2 + 2 H2O [RHEA:23640]
  Cofactors: Fe(2+)
Step 2 of 2: 1-aminocyclopropane-1-carboxylate oxidase 2, gene ACO2 (At1g62380), UniProt Q41931, EC 1.14.17.4
  1-aminocyclopropane-1-carboxylate + L-ascorbate + O2 = ethene + L-dehydroascorbate + hydrogen cyanide + CO2 + 2 H2O [RHEA:23640]
  Cofactors: Fe(2+), Cu(2+)
Step 2 of 2: 1-aminocyclopropane-1-carboxylate oxidase 4, gene ACO4 (At1g05010), UniProt Q06588, EC 1.14.17.4
  1-aminocyclopropane-1-carboxylate + L-ascorbate + O2 = ethene + L-dehydroascorbate + hydrogen cyanide + CO2 + 2 H2O [RHEA:23640]
  Cofactors: Fe cation
  Function: Enzyme involved in the ethylene biosynthesis. May promote stem elongation by maximizing the extensibility cells, possibly by activating ethylene biosynthesis, in response to very-long-chain fatty acids (VLCFAs C20:0 to C30:0).
Step 2 of 2: 1-aminocyclopropane-1-carboxylate oxidase 3, gene At1g12010, UniProt O65378, EC 1.14.17.4
  1-aminocyclopropane-1-carboxylate + L-ascorbate + O2 => ethene + L-dehydroascorbate + hydrogen cyanide + CO2 + 2 H2O [RHEA:23640] PMID:19513806
  Cofactors: Fe(2+)
Step 2 of 2: 1-aminocyclopropane-1-carboxylate oxidase 5, gene At1g77330, UniProt Q0WPW4, EC 1.14.17.4
  1-aminocyclopropane-1-carboxylate + L-ascorbate + O2 = ethene + L-dehydroascorbate + hydrogen cyanide + CO2 + 2 H2O [RHEA:23640]
  Cofactors: Fe(2+)
  Function: Enzyme involved in the ethylene biosynthesis.

Pathway: ethylene biosynthesis via S-adenosyl-L-methionine (alkene biosynthesis) in Arabidopsis thaliana (Mouse-ear cress).
